Regulator: nepicastat
Type: chemical
Organism: Homo sapiens
Identifier: CHEBI:139334

Targets:
- nepicastat (chemical) down-regulates DBH by chemical inhibition. Other